MNXR135158: reaction in the MetaNetX namespace

Reaction: (2E,6E)-farnesyl diphosphate = (2E,6E)-farnesol
Not balanced or not checked.
Compounds:
- (2E,6E)-farnesyl diphosphate (MNXM1363833; chebi:175763), C15H25O7P2, charge -3, SMILES CC(C)=CCC/C(C)=C/CC/C(C)=C/COP(=O)([O-])OP(=O)([O-])[O-]
- (2E,6E)-farnesol (MNXM727075; chebi:16619), C15H26O, charge 0, SMILES CC(C)=CCC/C(C)=C/CC/C(C)=C/CO

The same reaction in each source database:
- ModelSEED rxn06150: Farnesyldiphosphate = Polyprenol
